Biosynthetic pathway to cembranoid and cladiellin cores
Secondary Metabolites from Gorgonian Corals of the Genus Eunicella: Structural Characterizations, Biological Activities, and Synthetic Approaches. Dario Matulja, et al. Molecules. 2020 Jan;25(1):129. PMC6983218, F2

Biosynthetic pathway to cembranoid and cladiellin cores [].
